MIBiG BGC0003015: achromonodin-1

Organism: Achromobacter xylosoxidans sp. 2789STDY5663426 (NCBI taxon 85698)
Biosynthetic class: ribosomal, RiPP (RiPP type Lasso peptide; precursor peptide ERS372662_01637, core MQTTRPIQSDSEIQILSIATPATKLTQGGGGPTPEYFLMPIDPAWLQANLPNTGKYN)
Locus: CYTQ01000003, positions 384982-389408. Evidence linking the locus to the compound: Heterologous expression [doi:10.1021/acs.jnatprod.3c00536]
Annotation: completeness complete, quality medium, entry pending.

Compounds
- achromonodin-1: class Macrocyclic; bioactivity: antibacterial at 1.3 micromolar; structure evidence: NMR [doi:10.1021/acs.jnatprod.3c00536]

Genes, in cluster order
- ERS372662_01637 (CUI65249.1): precursor
- ERS372662_01638 (CUI65273.1): Uncharacterised protein. predicted role: biosynthetic; domains PF13471
- ERS372662_01639 (CUI65291.1): ATP-utilizing enzymes of the PP-loop superfamily. predicted role: biosynthetic; domains Asn_synthase
- ERS372662_01640 (CUI65312.1): Putative multidrug export ATP-binding/permease protein SAV1866. predicted role: transport; EC 3.6.3.-

References: doi:10.1021/acs.jnatprod.3c00536